MNXR159358: 2-lysophosphatidylethanolamine O-acyl transferase (22:6(4Z,7Z,10Z,13Z,16Z,19Z)/16:0)

Reaction: 1-22:6(4Z,7Z,10Z,13Z,16Z,19Z)-2-lysophosphatidylethanolamine + hexadecanoyl-CoA = Phosphatidylethanolamine(22:6(4Z,7Z,10Z,13Z,16Z,19Z)/16:0) + CoA
Not balanced or not checked.
Compounds:
- 1-22:6(4Z,7Z,10Z,13Z,16Z,19Z)-2-lysophosphatidylethanolamine (MNXM1091658; biggM:1agpe226)
- hexadecanoyl-CoA (MNXM1106160; chebi:57379), C37H62N7O17P3S, charge -4, SMILES CCCCCCCCCCCCCCCC(=O)SCCNC(=O)CCNC(=O)[C@H](O)C(C)(C)COP(=O)([O-])OP(=O)([O-])OC[C@H]1O[C@@H](N2C=NC3=C2N=CN=C3N)[C@H](O)[C@@H]1OP(=O)([O-])[O-]
- Phosphatidylethanolamine(22:6(4Z,7Z,10Z,13Z,16Z,19Z)/16:0) (MNXM1093912; biggM:pe226n3160)
- CoA (MNXM727276; chebi:57287), C21H32N7O16P3S, charge -4, SMILES CC(C)(COP(=O)([O-])OP(=O)([O-])OC[C@H]1O[C@@H](N2C=NC3=C2N=CN=C3N)[C@H](O)[C@@H]1OP(=O)([O-])[O-])[C@@H](O)C(=O)NCCC(=O)NCCS

The same reaction in each source database:
- BiGG LPEAT_DHA_PALM_sn2_c (2-lysophosphatidylethanolamine O-acyl transferase (22:6(4Z,7Z,10Z,13Z,16Z,19Z)/16:0)): Coenzyme A + Phosphatidylethanolamine(22:6(4Z,7Z,10Z,13Z,16Z,19Z)/16:0) = Palmitoyl-CoA (n-C16:0CoA) + 1-22:6(4Z,7Z,10Z,13Z,16Z,19Z)-2-lysophosphatidylethanolamine
